Text mining of the figure suggests these Homo sapiens genes: CGAS, TBK1, IRF3
Text mining of the figure suggests these Mus musculus genes: Cgas, Tbk1, Ifna, Irf3

Caption: cGAS–STING signalling pathway. Cytosolic DNA (either foreign or self) is recognized by cGAS, which converts ATP and GTP into the second messenger 2′,3′-cGAMP, and this messenger binds and activates STING located in the endoplasmic reticulum. STING translocates to the Golgi, where it recruits and induces the phosphorylation of IRF3 and IKK via TBK1. Cytosolic IRF3 dimerizes and enters the nucleus after phosphorylation, which results in induction of the transcription of IRF3 target genes and the release of type 1 IFNs. Parallel to IRF3 activation, STING also activates IKK, which induces the transcription of NF-κB transcription factors and the release of cytokines
Paper: Emerging role of STING signalling in CNS injury: inflammation, autophagy, necroptosis, ferroptosis and pyroptosis. Xinli Hu, et al. J Neuroinflammation. 2022;19:242. PMC9531511, F1
Pathway figure: Emerging role of STING signalling in CNS injury: inflammation, autophagy, necroptosis, ferroptosis and pyroptosis
